Organism: Homo sapiens
Source: UniProt family, family

Members (5):
1. LDHA, LDHAL6A, LDHAL6B, LDHB, LDHC

Category: LDH/MDH superfamily, LDH